Effects of the loss of cell division cycle 73 (CDC73)/parafibromin on epigenetic regulatory mechanisms in PCas
Epigenetic Alterations in Parathyroid Cancers. Chiara Verdelli, et al. Int J Mol Sci. 2017 Feb;18(2):310. PMC5343846, F2

Effects of the loss of cell division cycle 73 (CDC73)/parafibromin on epigenetic regulatory mechanisms in PCas. Direct and indirect interactions between CDC73/parafibromin and histone H1.2, H2A, H2B, SUV39H1, EZH2 and microRNAs biogenesis are represented; moreover, CDC73/parafibromin may modulate the Wnt/β-catenin pathway in PCas. H, histone; Pol II, RNA polymerase II; Ub, ubiquitination; K, lysine; RNF, ring finger protein; SUV39H1, suppressor of variegation 3–9 homolog 1; PRC2, polycomb repressive complex 2; EZH2, enhancer of zeste 2; dashed arrow, supposed, not demonstrated, effect; red thick arrow, increased or decreased expression levels; red cross, loss of expression.

Candidate Homo sapiens genes, from OCR of the figure and alias matching: CTNNB1, CDC73, RNF40, RNF20, EZH2
